Regulon: NrdR regulon
Species: Streptococcus pyogenes M1 GAS
Database: RegPrecise 3
Biological process: Deoxyribonucleotide biosynthesis
Effector: Deoxyribonucleotides
Regulator family: NrdR
Regulator locus tag: SPy0338
Regulog: NrdR - Streptococcaceae
Regulator type: Transcription factor
Regulation mode: repressor
Size: 10 genes in 3 operons
Method: comparative genomics reconstruction; positions are relative to the first gene's start codon

Regulated operons:
Operon nrdD-ysjB-SAG2083-nrdG
  Sites: TATCAATATATTGTGT at -91 (score 5.2); ACACAATATATTGATT at -59 (score 5.8)
  nrdD (SPy2110): Ribonucleotide reductase of class III (anaerobic), large subunit (EC 1.17.4.2)
  ysjB (SPy2107): Predicted oxidoreductase
  SAG2083 (SPy2106): Predicted acetyltransferase (EC 2.3.1.-)
  nrdG (SPy2105): Ribonucleotide reductase of class III (anaerobic), activating protein (EC 1.97.1.4)
Operon nrdF1-nrdI1-nrdE1
  Sites: AAACTATATCTTGTCA at -323 (score 4.4); ACACTATATCTTGTGT at -291 (score 5.7)
  nrdF1 (SPy0425): Ribonucleotide reductase of class Ib (aerobic), beta subunit (EC 1.17.4.1)
  nrdI1 (SPy0426): Ribonucleotide reduction protein NrdI
  nrdE1 (SPy0427): Ribonucleotide reductase of class Ib (aerobic), alpha subunit (EC 1.17.4.1)
Operon ndrH-nrdE-nrdF
  Sites: ACACAATATTTAGGTT at -149 (score 4.6); ACACAATATGTTGTGT at -117 (score 5.7)
  ndrH (SPy1374): Glutaredoxin-like protein NrdH
  nrdE (SPy1375): Ribonucleotide reductase of class Ib (aerobic), alpha subunit (EC 1.17.4.1)
  nrdF (SPy1378): Ribonucleotide reductase of class Ib (aerobic), beta subunit (EC 1.17.4.1)
